Pathway figure: Main metabolic pathways of Chao2R and RPY geng seedlings in response to saline–alkaline stress
Paper: Integrated Transcriptomic and Metabolomic Analyses Uncover the Differential Mechanism in Saline–Alkaline Tolerance between Indica and Japonica Rice at the Seedling Stage. Jianyong Wang, et al. Int J Mol Sci. 2023 Aug;24(15). PMC10418499, F5
Candidate Homo sapiens genes, from OCR of the figure and alias matching: KLK15, ANO1, ANO10, ANO2, ANO3, ANO4, ANO5, ANO6, ANO7, ANO8, ANO9, ADCY1, ADCY2, ADCY3, ADCY4, ADCY5, ADCY6, ADCY7, ADCY8, ADCY9, ADCY10, SERPINA3, ACTG1, ACTG2, FHL5, ACOT7, ACTBL2, POTEKP, POTEM, PDXP, CTSE, FCRL3, SULT1E1, MAL, MRTFA, TIRAP, ACSL1, ACSL3, ACSL4, ACSL5, ACSL6, PCOLCE, DES, LCT, ZNF346, LRWD1

Caption: Main metabolic pathways of Chao2R and RPY geng seedlings in response to saline–alkaline stress. Metabolites and genes were mapped to an integrated systemic metabolic pathway diagram based on combining the KEGG pathways of DAMs and DEGs. The first and second boxes indicate the log2 (fold change) of metabolites in Chao2R and RPY geng, respectively, after subjected to saline–alkaline treatment in contrast to untreated control, in which red indicates upregulation, and blue indicates downregulation. The metabolic pathways involvement in alkaloid, phenolic acid, lipid, amino acid, organic acid, saccharide, and plant signal transduction are marked in purple, green, blue, orange, black, light green, and red, respectively
